Relations of Homo sapiens PROSER3 in Comparative Toxicogenomics Database, through Pathway Commons

PROSER3 is affected by Resveratrol [PMID 23557933]; acrylamide [PMID 32763439]; aflatoxin B1 [PMID 30157460]; aristolochic acid A [PMID 33212167]; benzo[a]pyrene [PMID 30157460]; bisphenol A [PMID 25181051, 30816183, 31715268, 32156529]; butanal [PMID 26079696]; cadmium atom [PMID 35301059]; caffeine [PMID 35688186]; dicrotophos [PMID 28302478]; silicon dioxide [PMID 25895662]; theophylline [PMID 18951874]; urethane [PMID 28818685]; zoledronic acid [PMID 20977926].